MNXR153552: Fe(III)hydroxamate reductase

Reaction: 2 Fe(2+) + riboflavin + 2 Fe(III)hydoxamate, unloaded = 4a,5-dihydroriboflavin + 2 Fe(III)hydroxamate
Not balanced or not checked.
Compounds:
- Fe(2+) (MNXM1370983; chebi:29033), Fe, charge 2, SMILES [Fe+2]
- riboflavin (MNXM270; chebi:57986), C17H19N4O6, charge -1, SMILES CC1=C(C)C=C2C(=C1)N=C1C(=O)[N-]C(=O)N=C1N2C[C@H](O)[C@H](O)[C@H](O)CO
- Fe(III)hydoxamate, unloaded (MNXM90823; biggM:fe3hox_un), C9H23N3O6, charge 0, SMILES CCC(O)NOOC(CC)NOOC(CC)NO
- 4a,5-dihydroriboflavin (MNXM727501; chebi:8798), C17H22N4O6, charge 0, SMILES CC1=C(C)C=C2C(=C1)NC1C(=O)NC(=O)N=C1N2C[C@H](O)[C@H](O)[C@H](O)CO
- Fe(III)hydroxamate (MNXM738412; biggM:fe3hox), C9H23FeN3O6, charge 2, SMILES CCC(O)NOOC(CC)NOOC(CC)NO.[Fe+2]

The same reaction in each source database:
- BiGG FE3HOXR3 (Fe(III)hydroxamate reductase): 2 Fe2+ mitochondria + 2 Fe(III)hydoxamate, unloaded + 2 H+ + Riboflavin C17H20N4O6 = 2 Fe(III)hydroxamate + Reduced riboflavin
